Pathway figure: Insulin signal transduction through canonical IRS1/PI3K pathway and through abbreviations: Cbl/CAP/TC10 pathway associated with lipid rafts in the plasma membrane
Paper: Metabolic Syndrome and Insulin Resistance: Underlying Causes and Modification by Exercise Training. Christian K. Roberts, et al. Compr Physiol. ;3(1):1-58. PMC4129661, Figure 3

Caption: Schematic of insulin signal transduction through canonical IRS1/PI3K pathway and through abbreviations: Cbl/CAP/TC10 pathway associated with lipid rafts in the plasma membrane. Akt or PKB, protein kinase B; APS, adapter protein with a PH and SH2 domain; CAP, c-Cbl-associated protein; Cbl, protooncogene; GLUT4, insulin responsive glucose transporter highly expressed in myocytes and adipocytes; IRS, insulin receptor substrate; PDK1, phosphoinositide-dependent kinase 1; PIP3, phosphatidylinositol (,,)-trisphosphate; PKC, protein kinase C; TC10, small Ras-related GTPase, member of the Rho family.
